KLRC3: innate immunity interactions
Curated in InnateDB. Organism: Homo sapiens.

- Complex of 3 interactors (physical association; KLRC3 dna). chromatin immunoprecipitation assay, epithelial cell, osteosarcoma cell line, PMID 19744542